Reaction: L-SddCDP + ADP = L-SddCMP + ATP
Not balanced or not checked.

The same reaction in each source database:
- SABIO-RK: ATP + L-SddCMP = ADP + L-SddCDP

Names: UMP/CMP kinase
EC numbers: 2.7.4.14 (UMP/CMP kinase)
Source identifiers: SABIO-RK 9716
MetaNetX MNXR133934
